# 50S ribosomal protein L18 (rplR, PA4247)

Organism: Pseudomonas aeruginosa PAO1
Location: Cytoplasmic
General function: cellular protein metabolic process, translation
Specific function: structural constituent of ribosome